A KEGG ortholog group

Functional classification
  KEGG Orthology (KO) > Brite Hierarchies > Protein families: genetic information processing > DNA replication proteins
  DNA replication proteins > Eukaryotic type > DNA Replication Termination Factors > Telomerase complex (animals)

Name of this ortholog: telomerase protein component 1
KEGG ortholog K11127
Symbol: TEP1

Genes in model organisms
  Homo sapiens (human): TEP1
  Mus musculus (house mouse): Tep1
  Rattus norvegicus (rat): Tep1
  Danio rerio (zebrafish): tep1

References
  Kickhoefer VA et al. The Telomerase/vault-associated protein TEP1 is required for vault RNA stability and its association with the vault particle. J Cell Biol 152:157-64 (2001) PMID:11149928
